BioModels MODEL0909931851: Guyton1972_volumeReceptors

Publication: PMID 4334846

This a model from the article:
Circulation: overall regulation.
Guyton AC, Coleman TG, Granger HJ. Annu Rev Physiol 1972;34:13-46 4334846 ,
Abstract:
No abstract available.
This model was taken from the CellML repository and automatically converted to SBML.
The original model was: Guyton AC, Coleman TG, Granger HJ. (2008) - version02
The original CellML model was created by:
Terkildsen, Jonna
The University of Auckland
Auckland Bioengineering Institute


Rules and equations
- d(AHY)/dt = (AHZ - AHY) / AH11 / tu
- AHZ1 = abs(PRA)^AH10 * AH9
- AHZ = {-AHZ1 if PRA < 0; otherwise AHZ1}
- AH7 = AHZ - AHY
- ATRRFB = AH7 * ATRFBM + 1
- ATRVFB = AH7 * ATRVM

Parameters
PRA = 0.00852183; AHY = 0.301963; AH10 = 0.333; AH11 = 1000; AH9 = 1; ATRFBM = 0; ATRVM = 0; tu (timeunit) = 1 second